Organism: Homo sapiens

Receptors in cell-cell communication lists:
HRH1 (Histamine H1 receptor): listed by CellTalkDB, Cellinker (via LIANA), HPMR (via LIANA), LIANA consensus, LRdb, NicheNet v1, NicheNet v2, OmniPath ligrecextra, Pavlicev 2017, iTALK; stimulation; PMID 32196115, 1768863, 10444208, 35378699
HRH2 (Histamine H2 receptor): listed by CellTalkDB, Cellinker (via LIANA), HPMR (via LIANA), LIANA consensus, LRdb, NicheNet v1, NicheNet v2, OmniPath ligrecextra, Pavlicev 2017, iTALK; stimulation; PMID 32196115, 1768863, 10444208, 35378699
HRH3 (Histamine H3 receptor): listed by CellTalkDB, Cellinker (via LIANA), HPMR (via LIANA), LIANA consensus, LRdb, NicheNet v1, NicheNet v2, OmniPath ligrecextra, Pavlicev 2017, iTALK; stimulation; PMID 32196115, 1768863, 10444208, 35378699
HRH4 (Histamine H4 receptor): listed by CellTalkDB, Cellinker (via LIANA), HPMR (via LIANA), LIANA consensus, LRdb, NicheNet v1, NicheNet v2, OmniPath ligrecextra, Pavlicev 2017, iTALK; stimulation; PMID 32196115, 1768863, 10444208, 35378699

Ligand: HDC
Protein name: Histidine decarboxylase